MNXR154835: Passive diffusion of atorvastatin lactone into hepatocytes

Reaction: atorvastatin lactone (MNXM744660) [side 1] = atorvastatin lactone (MNXM744660) [side 2]
Mass and charge balanced. Transport between compartments.

The same reaction in each source database:
- BiGG ATVLACitr: Atorvastatin-lactone [endoplasmic reticulum] = Atorvastatin-lactone [cytosol]
- BiGG ATVLACtdhc (Passive diffusion of atorvastatin lactone into hepatocytes): Atorvastatin-lactone [cytosol] = Atorvastatin-lactone [extracellular]
- BiGG EX_atvlac_e (Exchange reaction for atorvastatin-lactone in portal blood): Atorvastatin-lactone [model boundary] = Atorvastatin-lactone [extracellular]
- VMH ATVLACitr: atorvastatin-lactone [cytosol] => atorvastatin-lactone [endoplasmic reticulum]
- VMH ATVLACtdhc: atorvastatin-lactone [extracellular] => atorvastatin-lactone [cytosol]
- VMH ATVLACte: atorvastatin-lactone [cytosol] => atorvastatin-lactone [extracellular]
- VMH ATVLACtepp: atorvastatin-lactone [cytosol] => atorvastatin-lactone [periplasm]
- VMH ATVLACtex: atorvastatin-lactone [extracellular] => atorvastatin-lactone [periplasm]
